Pathway network analyses of upregulated genes from early stage (stages II and IIIa) TNBC
Molecular characteristics of recurrent triple-negative breast cancer. CHUNG-HSIN TSAI, et al. Mol Med Rep. 2015 Nov;12(5):7326-7334. PMC4626177, F6

Pathway network analyses of upregulated genes from early stage (stages II and IIIa) TNBC. Arrow direction indicates a functional association between an upstream regulator and a downstream element. The results demonstrated that there were significant pathway networks involving CDK1 and STAT1, regulating cell growth of early stage TNBC tumors. TNBC, triple-negative breast cancer.

Possible Homo sapiens genes, matched automatically to the figure's text: TNFRSF11B, STAT1, CLU, LRP2, KLK7, CDH2, IGFBP2, CTNND2, KLK5
